MNXR184128: reaction in the MetaNetX namespace

Reaction: mutated tRNA (MNXM19484) + H2O (WATER) = nucleoside 5'-phosphate (MNXM737906)
Not balanced or not checked.

The same reaction in each source database:
- ModelSEED rxn41576: H2O + MUTATED-TRNA = Nucleoside-Monophosphates
